MNXR169744: reaction in the MetaNetX namespace

Reaction: NADH + H(+) + salicylate + O2 = 2,3-dihydroxybenzoate + NAD(+) + H2O
Mass and charge balanced.
Compounds:
- NADH (MNXM10; chebi:57945), C21H27N7O14P2, charge -2, SMILES NC(=O)C1=CN([C@@H]2O[C@H](COP(=O)([O-])OP(=O)([O-])OC[C@H]3O[C@@H](N4C=NC5=C4N=CN=C5N)[C@H](O)[C@@H]3O)[C@@H](O)[C@H]2O)C=CC1
- H(+) (MNXM1; mnx:PROTON), H, charge 1, SMILES [H+]
- salicylate (MNXM730078; chebi:30762), C7H5O3, charge -1, SMILES O=C([O-])C1=C(O)C=CC=C1
- O2 (MNXM735438; chebi:15379), O2, charge 0, SMILES O=O
- 2,3-dihydroxybenzoate (MNXM455; chebi:36654), C7H5O4, charge -1, SMILES O=C([O-])C1=C(O)C(O)=CC=C1
- NAD(+) (MNXM8; chebi:57540), C21H26N7O14P2, charge -1, SMILES NC(=O)C1=CC=C[N+]([C@@H]2O[C@H](COP(=O)([O-])OP(=O)([O-])OC[C@H]3O[C@@H](N4C=NC5=C4N=CN=C5N)[C@H](O)[C@@H]3O)[C@@H](O)[C@H]2O)=C1
- H2O (WATER; mnx:WATER), H2O, charge 0, SMILES [H]O[H]

The same reaction in each source database:
- Rhea 51792: salicylate + NADH + O2 + H(+) = 2,3-dihydroxybenzoate + NAD(+) + H2O
